# yhdNO

Organism: Bacillus subtilis 168
Source: DBTBS 4.1

Genes
Genes Synonyms Direction Genome position Function COG ID
yhdN
+ 1030265..1031260 COG0667C
yhdO
+ 1030703..1031302

 

Operon evidence: Northern blotting (1.8 kb transcript)
Reference: Petersohn A, et al. (1999), Genbank Y14082
Comments: The readthrough terminator downstream of yhdN leads to a 1.2 kb transcript.

Promoters

Binding factor Regulation Location Absolute position Binding seq.(cis-element) Experimental evidence
SigB Promoter ND 1030207..1030246 AAGGTTTAACATTTTTTCCAGAGGGGAAAAGATAGTGAAA Petersohn A, et al. (1999): NB 2D-gel HB
YlpC Negative ND 1031282..1031343 CAGCTTTTTGGCGTTTAAACGAGAGAAATCTTAAAAATTAGTACCAGGTAATAAAAAATATT Schujman GE, et al. (2003): DB AR RG GS, immunoblotting

Terminator

Terminator sequence Absolute position Position from stop codon Free energy [kcal/mol] Downstream of
GAAAAGCACCCTATACAAGGTGCTTTTCTTATTATGCT
     >>>>>        <<<<<
1032037..1032054
735..752
-8.1
yhdO
CAAAAGCTGAGGGCGAATCCTCAGCTTTTTGGCGTTTAAA
     >>>>>>>>    <<<<<<<<
1031266..1031285
-36..-17
-13.7
yhdO
